ADP-heptose:LPS heptosyltransferase II (ADP-heptose--LPS heptosyltransferase 2, rfaF, UniProt P37692)

Organism: Escherichia coli K-12
EC: 2.-.-.-

Function
Involved in transferase activity, transferring glycosyl groups. Specific function unknown.

Reactions catalysed
heptosyl-Kdo2-lipid A + ADP-L-glycero-β-D-manno-heptose => Adenosine diphosphate + Hydrogen Ion + (heptosyl)2-Kdo2-lipid A